HPPD inhibition leading to corneal papillomas and carcinomas (in rat)
Adverse outcome pathway 114, AOP-Wiki. Short name: HPPD- corneal papilloma/carcinoma

Abstract:
This putative adverse outcome pathway (AOP) outlines potential key events leading to a tumor outcome in standard carcinogenicity models. This information is based largely on modes of action described previously in cited literature sources and is intended as a resource template for AOP development and data organization. Presentation in this Wiki does not indicate EPA acceptance of a particular pathway for a given reference agent, only that the information has been proposed in some manner. In addition, this putative AOP relates to the model species indicated and does not directly address issues of human relevance.

Events in order:
1. Molecular initiating event: Inhibition, 4-hydroxyphenyl-pyruvate dioxygenase (HPPD) enzyme [molecular level]
2. Key event: Increased, Plasma tyrosine [tissue level]
3. Key event: Increase, Cytotoxicity (corneal cells) [cellular level]
4. Key event: Increase, Inflammation (corneal cells) [cellular level]
5. Key event: Increase, Regenerative cell proliferation (corneal cells) [cellular level]
6. Adverse outcome: Increase, Papillomas/carcinomas (squamous cells) [cellular level]

Causal links:
- Inhibition, 4-hydroxyphenyl-pyruvate dioxygenase (HPPD) enzyme leads to Increased, Plasma tyrosine (adjacent)
- Increased, Plasma tyrosine leads to Increase, Cytotoxicity (corneal cells) (adjacent)
- Increase, Cytotoxicity (corneal cells) leads to Increase, Inflammation (corneal cells) (adjacent)
- Increase, Inflammation (corneal cells) leads to Increase, Regenerative cell proliferation (corneal cells) (adjacent)
- Increase, Regenerative cell proliferation (corneal cells) leads to Increase, Papillomas/carcinomas (squamous cells) (adjacent)

Taxa (evidence): Rattus norvegicus
Sex: Male, Female

References:
Lewis, R. W., & Botham, J. W. (2013). A review of the mode of toxicity and relevance to humans of the triketone herbicide 2-(4-methylsulfonyl-2-nitrobenzoyl)-1,3-cyclohexanedione. Crit Rev Toxicol, 43(3), 185-199. doi: 10.3109/10408444.2013.764279
U.S. Environmental Protection Agency. (September 7, 2007). Tembotrione Human Health Risk Assessment.: Retrieved from http://www.regulations.gov/.